Pathway: D-ribose degradation
Organism: Streptococcus agalactiae serotype Ia (strain ATCC 27591 / A909 / CDC SS700)

Class: Carbohydrate metabolism

Sub-pathway: D-ribose 5-phosphate from beta-D-ribopyranose
Step 1 of 2: D-ribose pyranase, gene rbsD (SAK_0169), UniProt Q3K3R1, EC 5.4.99.62
  beta-D-ribopyranose = beta-D-ribofuranose [RHEA:25432]
  Location: Cytoplasm
  Function: Catalyzes the interconversion of beta-pyran and beta-furan forms of D-ribose.
  Evidence for the pathway: by sequence model
